HPX: innate immunity interactions
Curated in InnateDB. Organism: Homo sapiens.

HPX interacts with LGALS8 (physical association). pull down, serum, PMID 18263896
LGALS3 interacts with HPX (physical association). pull down, serum, PMID 18263896